A compound

Properties:
Formula: C11H16N5O7P(C5H8O6PR)n(C5H8O6PR)n

Reactions:
S-Adenosyl-L-methionine + Adenine in mRNA <=> S-Adenosyl-L-homocysteine + this compound (R12011, EC 2.1.1.348)

The compound described above: N6-Methyladenine in mRNA
KEGG compound C21845

Comment:
Generic compound in reaction hierarchy

Cross-references:
PubChem: 375580938
